Class: G protein-coupled receptor

Members:
- CB1 receptor: CNR1 (cannabinoid receptor 1)
- CB2 receptor: CNR2 (cannabinoid receptor 2)

Target family: Cannabinoid receptors